# PRELP
Organism: Homo sapiens
Identifier: P51888
Protein name: Prolargin

Regulation collected from pathway and interaction resources:
- SOX9 (Transcription factor SOX-9) induces transcription of PRELP [Pavlidis2021; PMID 26525672]
- Binding partners, no direction known: COL1A1 [HPRD, SPIKE; PMID 11847210, 16189514]; COL2A1 [HPRD, SPIKE; PMID 11847210, 16189514]; FBLN2 [HPRD, SPIKE; PMID 11847210, 16713569]; HSPG2 [HPRD, SPIKE; PMID 11847210, 16713569]

Intercellular roles and location: ecm, extracellular, intracellular, secreted